ZNF70: pathway-derived functional interactions
Reactome functional interaction network. Organism: Homo sapiens.

- ZNF70 is acted on by [expression control] ZEB1.